Curated chemical-gene interactions, Comparative Toxicogenomics Database
Organism: Homo sapiens

The compound results in increased expression of mRNA:
- FLT1, HIF1A, MT1F, MT1G, MT1X, SMAD2, TGFB3, TGFBR1 (PMID 29408318)
- CYP11B1, HSD3B2, MC2R (PMID 21722693)
- CYP19A1 (PMID 20466405)

The compound results in increased activity of protein:
- AR, PGR (PMID 25198161)
- CAT, MPO (PMID 20732340)
- CYP19A1 (PMID 20466405)
- ESR1 (PMID 29277902)

The compound analog results in increased expression of mRNA:
- CYP11A1, CYP17A1, HSD3B2 (PMID 21932247)
- CYP19A1 (PMID 20466405)

The compound analog results in increased activity of protein:
- CYP19A1 (PMID 20466405)

The compound results in increased activity of:
- ESR1 (PMID 19950219)

Interactions in context:
- [the compound co-treated with Cadmium] results in increased expression of ATP7B mRNA (PMID 26472158)
- N-(2-(4-bromocinnamylamino)ethyl)-5-isoquinolinesulfonamide inhibits the reaction [the compound analog results in increased expression of CYP19A1 mRNA] (PMID 21932247)
- [the compound results in increased activity of CYP19A1 protein] which results in decreased metabolism of Estradiol (PMID 20466405)
- the compound inhibits the reaction [Estradiol results in increased activity of ESR1] (PMID 19950219)
- Acetylcysteine inhibits the reaction [the compound results in increased expression of FLT1 mRNA] (PMID 29408318)
- Acetylcysteine inhibits the reaction [the compound results in increased expression of HIF1A mRNA] (PMID 29408318)
- [the compound co-treated with Arsenic] results in increased expression of HMOX1 mRNA (PMID 26472158)
- [the compound co-treated with Cadmium] results in increased expression of HMOX1 mRNA (PMID 26472158)
- [the compound results in increased abundance of perfluorodecanoic acid] which results in decreased secretion of IL1B protein (PMID 35065522)
- [the compound results in increased abundance of perfluoroheptanesulfonic acid] which results in decreased secretion of IL1B protein (PMID 35065522)
- [the compound results in increased abundance of perfluorooctanoic acid] which results in decreased secretion of IL1B protein (PMID 35065522)
- [the compound co-treated with Arsenic] results in increased expression of MT1A mRNA (PMID 26472158)
- [the compound co-treated with Cadmium] results in increased expression of MT1A mRNA (PMID 26472158)
- Acetylcysteine inhibits the reaction [the compound results in increased expression of MT1F mRNA] (PMID 29408318)
- [the compound co-treated with Arsenic] results in increased expression of MT1F mRNA (PMID 26472158)
- [the compound co-treated with Cadmium] results in increased expression of MT1F mRNA (PMID 26472158)
- Acetylcysteine inhibits the reaction [the compound results in increased expression of MT1G mRNA] (PMID 29408318)
- [the compound co-treated with Cadmium] results in increased expression of MT1G mRNA (PMID 26472158)
- Acetylcysteine inhibits the reaction [the compound results in increased expression of MT1X mRNA] (PMID 29408318)
- Acetylcysteine inhibits the reaction [the compound results in increased expression of SMAD2 mRNA] (PMID 29408318)
- [Acetylcysteine co-treated with the compound] results in decreased expression of SMAD3 mRNA (PMID 29408318)
- Acetylcysteine inhibits the reaction [the compound results in increased expression of and results in increased secretion of TGFB3 protein] (PMID 29408318)
- Acetylcysteine inhibits the reaction [the compound results in increased expression of TGFB3 mRNA] (PMID 29408318)
- the compound results in increased expression of and results in increased secretion of TGFB3 protein (PMID 29408318)
- Acetylcysteine inhibits the reaction [the compound results in increased expression of TGFBR1 mRNA] (PMID 29408318)

Effects on cell and tissue processes:
- the compound results in increased androgen receptor signaling pathway, in Cell Line (PMID 25198161)
- the compound results in decreased cellular metabolic process, in Hep G2 Cells (PMID 28585736)
- the compound results in increased cellular response to DNA damage stimulus, in Hep G2 Cells (PMID 28585736)
- [the compound results in increased cellular response to DNA damage stimulus] which results in increased expression of H2AX protein, in Hep G2 Cells (PMID 28585736)
- [[the compound results in increased abundance of perfluorodecanoic acid] which results in increased negative regulation of interleukin-1 beta production] which results in decreased secretion of IL1B protein, in Serum (PMID 35065522)
- [[the compound results in increased abundance of perfluoroheptanesulfonic acid] which results in increased negative regulation of interleukin-1 beta production] which results in decreased secretion of IL1B protein, in Serum (PMID 35065522)
- [[the compound results in increased abundance of perfluorooctanoic acid] which results in increased negative regulation of interleukin-1 beta production] which results in decreased secretion of IL1B protein, in Serum (PMID 35065522)
- the compound results in increased positive regulation of cell migration, in Lung, Epithelial Cells, Cell Line, Transformed (PMID 26210350)
- the compound results in increased positive regulation of cell population proliferation, in MCF-7 Cells (PMID 29709864)
- the compound results in increased positive regulation of intracellular estrogen receptor signaling pathway, in Mammary Glands, Human, Cell Line, Tumor (PMID 29709864)
- Acetylcysteine inhibits the reaction [the compound results in increased positive regulation of reactive oxygen species biosynthetic process], in Trophoblasts, Cell Line, Tumor (PMID 29408318)
- the compound results in increased positive regulation of reactive oxygen species biosynthetic process, in Trophoblasts, Cell Line, Tumor (PMID 29408318)
- the compound results in increased progesterone receptor signaling pathway, in Cell Line (PMID 25198161)
- Acetylcysteine inhibits the reaction [the compound affects regulation of hypoxia-inducible factor-1alpha signaling pathway], in Trophoblasts, Cell Line, Tumor (PMID 29408318)
- the compound affects regulation of hypoxia-inducible factor-1alpha signaling pathway, in Trophoblasts, Cell Line, Tumor (PMID 29408318)
- Acetylcysteine inhibits the reaction [the compound affects regulation of transforming growth factor beta receptor signaling pathway], in Trophoblasts, Cell Line, Tumor (PMID 29408318)
- the compound affects regulation of transforming growth factor beta receptor signaling pathway, in Trophoblasts, Cell Line, Tumor (PMID 29408318)

Compound: Water Pollutants, Chemical (MeSH D014874)
